regulator of G-protein signaling 19
Class: protein
Family: RZ family
Genes: human RGS19; mouse Rgs19; rat Rgs19

Ligands:
CCG-50014 (inhibitor, inhibition; pIC50 6.0; human; PMID 29460621)